Curated chemical-gene interactions, Comparative Toxicogenomics Database
Organism: Homo sapiens

The compound results in increased expression of mRNA:
- AKT1, APAF1, ATG12, ATG3, ATG5, ATG7, ATP6V1G2, BCL2, BCL2L1, BIRC2, BMF, CASP3, CASP7, CASP9, COMMD4, CTSB, CYLD, DENND4A, FAS, GADD45A, HSPBAP1, HTT, IGF1R, JPH3, MAP1LC3A, MAPK8, NFKB1, NOL3, PARP2, SNCA, SPATA2, SQSTM1, SYCP2, TXNL4B, ULK1, XIAP (PMID 27704156)
- BNIP3, CAMK2A, CAMK2B, GAP43, NEFH, NFE2L2, PIK3C3, TUBB3, WNT3A, WNT5A, WNT7A (PMID 32028016)
- CYP2A4, CYP2A6, CYP2B6, CYP2C19, CYP2C8, CYP2C9, CYP3A4, NR1I2, NR1I3 (PMID 22310298)
- CDKN1A, CDKN2A, IL1B, IL6, TNF (PMID 36063984)
- CYP11B2, CYP19A1, HSD17B1, STAR (PMID 33677314)
- GLUD1, GPT, P4HTM, SRM (PMID 32573024)
- CHAC1, SLC7A11, VLDLR (PMID 25424538)
- BAX, TP53 (PMID 29945211)
- CCND1 (PMID 26877835)
- ESR1 (PMID 24388911)
- TFF1 (PMID 12396874)

The compound results in decreased expression of protein:
- ATR, BRCA1, CACNA1A, CBX8, CDK19, CDK13, DDIAS, E4F1, GRID2IP, GRIN1, GRIN2A, HCN2, INO80, KCNQ2, KCNV2, MARK4, MKI67, NOS1, PKMYT1, POLQ, SCN11A, SCN4A, SYNJ2, SYT17 (PMID 36063984)
- BCL2, CAT, DLL4, NOTCH2, SOD2 (PMID 38582279)

The compound results in increased expression of protein:
- APAF1, BCLAF1, CCAR1, CYCS, DHX9, E2F4, ELL3, HSF1, ITPR1, KAT7, KMT2E, MAP10, MAP4K2, MAP4K5, MAP9, PLA2G4B, PPP1R13B, SCN1A, SMCHD1 (PMID 36063984)
- CYP2B6, CYP3A4 (PMID 15548381)
- BAX (PMID 38582279)

The compound results in decreased expression of mRNA:
- ABCG1, ALDH8A1, HSPA5, KLF2, VPREB1 (PMID 25424538)
- CYP21A2, HSD3B2, NR3C1, NR3C2 (PMID 33677314)
- GRB2, PARP1, TP53 (PMID 27704156)
- HES1, HEY2 (PMID 38582279)
- NEFL, SYN1 (PMID 32028016)
- ESR1 (PMID 20397420)

The compound results in decreased activity of protein:
- CYP2C9, CYP2D6, CYP3A4 (PMID 18420780)
- AR (PMID 20410157)
- CAT (PMID 28584332)
- CYP2E1 (PMID 22634058)
- SOD1 (PMID 37871686)

The compound results in increased activity of protein:
- CYP2B6, CYP3A4 (PMID 22310298)
- CASP3 (PMID 29945211)
- CYP19A1 (PMID 16996190)
- ESR1 (PMID 15064155)
- NR1I2 (PMID 15548381)

The compound binds to protein:
- CAT, PGR, SHBG (PMID 32278787)
- ESR1 (PMID 20574910)

The compound results in increased cleavage of protein:
- CASP3, CASP9 (PMID 38582279)

The compound results in increased secretion of protein:
- CYCS (PMID 38582279)

The compound results in increased mutagenesis of exon:
- TP53 (PMID 28584332)

Interactions in context:
- the compound inhibits the reaction [Tetrachlorodibenzodioxin results in increased activity of AHR protein] (PMID 25684042)
- [prothioconazole co-treated with terbutylazine co-treated with bitertanol co-treated with the compound co-treated with Malathion] results in increased activity of AHR protein (PMID 25684042)
- the compound inhibits the reaction [Aldosterone results in increased expression of ALPL mRNA] (PMID 29149346)
- [bitertanol co-treated with propiconazole co-treated with the compound] inhibits the reaction [Dihydrotestosterone binds to and results in increased activity of AR protein] (PMID 23871939)
- the compound inhibits the reaction [Dihydrotestosterone results in increased activity of AR protein] (PMID 17980950)
- the compound inhibits the reaction [Metribolone results in increased activity of AR protein] (PMID 18324785)
- [Dihydrotestosterone co-treated with the compound] results in decreased expression of AR mRNA (PMID 16857237)
- [terbutylazine co-treated with bitertanol co-treated with propiconazole co-treated with the compound co-treated with Malathion] inhibits the reaction [Dihydrotestosterone binds to and results in increased activity of AR protein] (PMID 23871939)
- [terbutylazine co-treated with bitertanol co-treated with propiconazole co-treated with the compound co-treated with Malathion] results in decreased activity of AR protein (PMID 23871939)
- Acetylcysteine inhibits the reaction [the compound results in increased expression of BAX mRNA] (PMID 29945211)
- Acetylcysteine inhibits the reaction [the compound results in increased activity of CASP3 protein] (PMID 29945211)
- Acetylcysteine inhibits the reaction [the compound results in increased expression of CASP3 mRNA] (PMID 29945211)
- the compound inhibits the reaction [Docosahexaenoic Acids results in increased cleavage of and results in increased activity of CASP3 protein] (PMID 11341974)
- Acetylcysteine inhibits the reaction [the compound results in increased expression of CASP9 mRNA] (PMID 29945211)
- Fulvestrant inhibits the reaction [the compound results in increased expression of CCND1 mRNA] (PMID 26877835)
- Acetylcysteine inhibits the reaction [the compound inhibits the reaction [Tretinoin results in increased expression of CEBPE mRNA]] (PMID 29945211)
- the compound inhibits the reaction [Tretinoin results in increased expression of CEBPE mRNA] (PMID 29945211)
- CES1 protein results in increased hydrolysis of the compound (PMID 16359636)
- CES2 protein results in increased hydrolysis of the compound (PMID 16359636)
- CSF2 protein inhibits the reaction [the compound results in decreased activity of SOD1 protein] (PMID 37871686)
- Acetylcysteine inhibits the reaction [the compound inhibits the reaction [Tretinoin results in increased expression of CSF3R mRNA]] (PMID 29945211)
- the compound inhibits the reaction [Tretinoin results in increased expression of CSF3R mRNA] (PMID 29945211)
- the compound inhibits the reaction [CYP2E1 protein results in increased hydroxylation of Chlorzoxazone] (PMID 22634058)
- the compound binds to and results in increased activity of ESR1 protein (PMID 33049310)
- the compound metabolite binds to and results in increased activity of ESR1 protein (PMID 16395479)
- the compound binds to and results in increased activity of ESR2 protein (PMID 33049310)
- Acetylcysteine inhibits the reaction [the compound results in decreased expression of HES1 mRNA] (PMID 38582279)
- Acetylcysteine inhibits the reaction [the compound results in decreased expression of HEY2 mRNA] (PMID 38582279)
- Acetylcysteine inhibits the reaction [the compound inhibits the reaction [Tretinoin results in increased expression of ITGAM mRNA]] (PMID 29945211)
- the compound inhibits the reaction [Tretinoin results in increased expression of ITGAM mRNA] (PMID 29945211)
- Acetylcysteine inhibits the reaction [the compound results in decreased expression of NOTCH2 protein] (PMID 38582279)
- the compound inhibits the reaction [pregna-4,17-diene-3,16-dione results in decreased activity of NR1H4 protein] (PMID 25257666)
- the compound binds to and results in increased activity of NR1I2 protein (PMID 16054614, 21115097, 33049310)
- the compound inhibits the reaction [Hydrocortisone results in increased activity of NR3C1 protein] (PMID 26647222)
- the compound inhibits the reaction [Aldosterone affects the localization of NR3C2 protein] (PMID 29149346)
- the compound inhibits the reaction [Aldosterone results in increased activity of NR3C2 protein] (PMID 29149346)
- the compound inhibits the reaction [Docosahexaenoic Acids results in increased degradation of PARP1 protein] (PMID 11341974)
- the compound binds to and results in increased activity of PPARG protein (PMID 33049310)
- [the compound results in decreased activity of PPP3CA protein] which results in decreased susceptibility to Thapsigargin (PMID 10898953)
- the compound inhibits the reaction [SLC5A5 protein results in increased uptake of Iodine] (PMID 27979590)
- Acetylcysteine inhibits the reaction [the compound inhibits the reaction [Tretinoin results in increased expression of SPI1 mRNA]] (PMID 29945211)
- the compound inhibits the reaction [Tretinoin results in increased expression of SPI1 mRNA] (PMID 29945211)
- Acetylcysteine inhibits the reaction [the compound results in increased expression of TP53 mRNA] (PMID 29945211)

Effects on cell and tissue processes:
- the compound results in increased activation of cysteine-type endopeptidase activity, in Neurons, Cell Line, Tumor (PMID 32028016)
- [the compound results in decreased plasma membrane organization] which results in increased adenylate kinase activity, in Neurons, Cell Line, Tumor, Extracellular Fluid (PMID 32028016)
- the compound results in increased adenylate kinase activity, in Neurons, Cell Line, Tumor, Extracellular Fluid (PMID 32028016)
- the compound results in decreased CD4-positive or CD8-positive, alpha-beta T cell lineage commitment, in Blood (PMID 28584332)
- 6-hydroxy-2,5,7,8-tetramethylchroman-2-carboxylic acid inhibits the reaction [the compound results in increased cell death], in Neural Crest, Cell Line, Tumor (PMID 27704156)
- Acetylcysteine inhibits the reaction [the compound results in increased cell death], in Neural Crest, Cell Line, Tumor (PMID 27704156)
- the compound results in increased cell death, in Neural Crest, Cell Line, Tumor (PMID 27704156)
- Melatonin inhibits the reaction [the compound results in increased cell death], in Neural Crest, Cell Line, Tumor (PMID 27704156)
- 6-hydroxy-2,5,7,8-tetramethylchroman-2-carboxylic acid inhibits the reaction [the compound results in decreased cell population proliferation], in Neural Crest, Cell Line, Tumor (PMID 27704156)
- Acetylcysteine inhibits the reaction [the compound results in decreased cell population proliferation], in Neural Crest, Cell Line, Tumor (PMID 27704156)
- the compound results in decreased cell population proliferation, in Neural Crest, Cell Line, Tumor (PMID 27704156)
- Melatonin inhibits the reaction [the compound results in decreased cell population proliferation], in Neural Crest, Cell Line, Tumor (PMID 27704156)
- Acetylcysteine inhibits the reaction [the compound results in decreased cellular metabolic process], in HL-60 Cells (PMID 29945211)
- the compound affects cellular metabolic process, in Adrenal Cortex, Cell Line, Tumor (PMID 32573024)
- the compound results in decreased cellular metabolic process, in Neurons, Cell Line, Tumor (PMID 32028016)
- the compound results in decreased cellular metabolic process, in HL-60 Cells (PMID 29945211)
- Acetylcysteine inhibits the reaction [[the compound affects negative regulation of mitotic cell cycle] which results in decreased G2/M transition of mitotic cell cycle], in HL-60 Cells (PMID 29945211)
- [the compound affects negative regulation of mitotic cell cycle] which results in decreased G2/M transition of mitotic cell cycle, in HL-60 Cells (PMID 29945211)
- the compound results in increased glutathione metabolic process, in Blood (PMID 28584332)
- [the compound results in increased glutathione metabolic process] which results in decreased abundance of Glutathione, in Blood (PMID 28584332)
- the compound results in increased lipid catabolic process, in Neural Crest, Cell Line, Tumor (PMID 27704156)
- Melatonin inhibits the reaction [the compound results in increased lipid catabolic process], in Neural Crest, Cell Line, Tumor (PMID 27704156)
- the compound inhibits the reaction [Aldosterone results in increased mineralocorticoid receptor signaling pathway], in Muscle, Smooth, Vascular, Cells, Cultured (PMID 29149346)
- Acetylcysteine inhibits the reaction [[the compound affects negative regulation of mitotic cell cycle] which results in increased mitotic G1 phase], in HL-60 Cells (PMID 29945211)
- [the compound affects negative regulation of mitotic cell cycle] which results in increased mitotic G1 phase, in HL-60 Cells (PMID 29945211)
- Acetylcysteine inhibits the reaction [[the compound affects negative regulation of mitotic cell cycle] which results in decreased mitotic S phase], in HL-60 Cells (PMID 29945211)
- [the compound affects negative regulation of mitotic cell cycle] which results in decreased mitotic S phase, in HL-60 Cells (PMID 29945211)
- Acetylcysteine inhibits the reaction [the compound results in increased negative regulation of cell migration], in Placenta, Chorionic Villi, Trophoblasts, Cell Line (PMID 38582279)
- the compound results in increased negative regulation of cell migration, in Placenta, Chorionic Villi, Trophoblasts, Cell Line (PMID 38582279)
- NOTCH2 protein inhibits the reaction [the compound results in increased negative regulation of cell migration], in Placenta, Chorionic Villi, Trophoblasts, Cell Line (PMID 38582279)
- the compound results in increased negative regulation of cell population proliferation, in Hep G2 Cells (PMID 31549662)
- the compound results in increased negative regulation of cell population proliferation, in Neural Stem Cells, Cell Line, Tumor (PMID 36063984)
- CSF2 protein inhibits the reaction [the compound results in increased negative regulation of glutathione biosynthetic process], in Foreskin, Fibroblasts, Cell Line (PMID 37871686)
- the compound results in increased negative regulation of glutathione biosynthetic process, in Foreskin, Fibroblasts, Cell Line (PMID 37871686)
- the compound results in increased negative regulation of glutathione peroxidase activity, in Blood (PMID 28584332)
- the compound results in increased negative regulation of mitochondrial membrane potential, in Placenta, Chorionic Villi, Trophoblasts, Cell Line (PMID 38582279)
- the compound affects negative regulation of mitotic cell cycle, in HL-60 Cells (PMID 29945211)
- the compound results in increased negative regulation of mitotic cell cycle, in Neural Stem Cells, Cell Line, Tumor (PMID 36063984)
- the compound results in increased negative regulation of Notch signaling pathway, in Placenta, Chorionic Villi, Trophoblasts, Cell Line (PMID 38582279)
- [the compound results in increased positive regulation of reactive oxygen species biosynthetic process] which results in increased negative regulation of Notch signaling pathway, in Placenta, Chorionic Villi, Trophoblasts, Cell Line (PMID 38582279)
- the compound results in increased negative regulation of superoxide dismutase activity, in Blood (PMID 28584332)
- Acetylcysteine inhibits the reaction [the compound results in increased negative regulation of wound healing], in Placenta, Chorionic Villi, Trophoblasts, Cell Line (PMID 38582279)
- the compound results in increased negative regulation of wound healing, in Placenta, Chorionic Villi, Trophoblasts, Cell Line (PMID 38582279)
- NOTCH2 protein inhibits the reaction [the compound results in increased negative regulation of wound healing], in Placenta, Chorionic Villi, Trophoblasts, Cell Line (PMID 38582279)
- 6-hydroxy-2,5,7,8-tetramethylchroman-2-carboxylic acid inhibits the reaction [the compound results in increased nitric oxide biosynthetic process], in Neural Crest, Cell Line, Tumor (PMID 27704156)
- Acetylcysteine inhibits the reaction [the compound results in increased nitric oxide biosynthetic process], in Neural Crest, Cell Line, Tumor (PMID 27704156)
- the compound results in increased nitric oxide biosynthetic process, in Neural Crest, Cell Line, Tumor (PMID 27704156)
- Melatonin inhibits the reaction [the compound results in increased nitric oxide biosynthetic process], in Neural Crest, Cell Line, Tumor (PMID 27704156)
- the compound results in decreased plasma membrane organization, in Neurons, Cell Line, Tumor (PMID 32028016)
- the compound results in increased positive regulation of apoptotic DNA fragmentation, in Neural Stem Cells, Cell Line, Tumor (PMID 36063984)
- CSF2 protein inhibits the reaction [the compound results in increased positive regulation of apoptotic process], in Foreskin, Fibroblasts, Cell Line (PMID 37871686)
- the compound results in increased positive regulation of apoptotic process, in Foreskin, Fibroblasts, Cell Line (PMID 37871686)
- the compound results in increased positive regulation of apoptotic process, in Placenta, Chorionic Villi, Trophoblasts, Cell Line (PMID 38582279)
- NOTCH2 protein inhibits the reaction [the compound results in increased positive regulation of apoptotic process], in Placenta, Chorionic Villi, Trophoblasts, Cell Line (PMID 38582279)
- the compound inhibits the reaction [Estradiol results in increased positive regulation of cell population proliferation], in MCF-7 Cells (PMID 28531659)
- the compound results in increased positive regulation of cell population proliferation, in Ovary, Cell Line, Tumor (PMID 26877835)
- Fulvestrant inhibits the reaction [the compound results in increased positive regulation of cell population proliferation], in Ovary, Cell Line, Tumor (PMID 26877835)
- the compound results in increased positive regulation of cellular senescence, in Neural Stem Cells, Cell Line, Tumor (PMID 36063984)
- the compound results in increased positive regulation of intracellular estrogen receptor signaling pathway, in Mammary Glands, Human, Cell Line (PMID 25449125)
- the compound results in increased positive regulation of intracellular estrogen receptor signaling pathway, in Ovary, Cell Line, Tumor (PMID 26877835)
- CSF2 protein inhibits the reaction [the compound results in increased positive regulation of lipid catabolic process], in Foreskin, Fibroblasts, Cell Line (PMID 37871686)
- the compound results in increased positive regulation of lipid catabolic process, in Foreskin, Fibroblasts, Cell Line (PMID 37871686)
- the compound results in increased positive regulation of lipid catabolic process, in Placenta, Chorionic Villi, Trophoblasts, Cell Line (PMID 38582279)
- Acetylcysteine inhibits the reaction [the compound results in increased positive regulation of reactive oxygen species biosynthetic process], in Placenta, Chorionic Villi, Trophoblasts, Cell Line (PMID 38582279)
- CSF2 protein inhibits the reaction [the compound results in increased positive regulation of reactive oxygen species biosynthetic process], in Foreskin, Fibroblasts, Cell Line (PMID 37871686)
- the compound results in increased positive regulation of reactive oxygen species biosynthetic process, in Foreskin, Fibroblasts, Cell Line (PMID 37871686)
- the compound results in increased positive regulation of reactive oxygen species biosynthetic process, in Placenta, Chorionic Villi, Trophoblasts, Cell Line (PMID 38582279)
- CSF2 protein inhibits the reaction [the compound results in increased positive regulation of response to DNA damage stimulus], in Foreskin, Fibroblasts, Cell Line (PMID 37871686)
- the compound results in increased positive regulation of response to DNA damage stimulus, in Neural Stem Cells, Cell Line, Tumor (PMID 36063984)
- the compound results in increased positive regulation of response to DNA damage stimulus, in Foreskin, Fibroblasts, Cell Line (PMID 37871686)
- Acetylcysteine inhibits the reaction [[the compound affects reactive oxygen species metabolic process] which results in increased abundance of Reactive Oxygen Species], in HL-60 Cells (PMID 29945211)
- the compound affects reactive oxygen species metabolic process, in Neurons, Cell Line, Tumor (PMID 32028016)
- the compound affects reactive oxygen species metabolic process, in HL-60 Cells (PMID 29945211)
- [the compound affects reactive oxygen species metabolic process] which results in increased abundance of Reactive Oxygen Species, in Neurons, Cell Line, Tumor (PMID 32028016)
- [the compound affects reactive oxygen species metabolic process] which results in increased abundance of Reactive Oxygen Species, in HL-60 Cells (PMID 29945211)
- the compound results in decreased regulation of cell shape, in Neural Stem Cells, Cell Line, Tumor (PMID 36063984)
- the compound results in increased triglyceride biosynthetic process, in Hep G2 Cells (PMID 30738135)
- [Palmitic Acid co-treated with the compound] results in increased triglyceride biosynthetic process, in Hep G2 Cells (PMID 30738135)

Compound: cypermethrin (MeSH C017160)
